Serum deprivation-response protein (gene SDPR, UniProt O95810, HMDBP07308, locus 2q32-q33); also called Cavin-2, PS-p68, Phosphatidylserine-binding protein

Organism: Homo sapiens
Location: Cytoplasm; Membrane; cytosol; caveola
General function: Involved in phosphatidylserine binding
Specific function: May play a role in targeting PRKCA to caveolae

Associated metabolites
Phosphatidylinositol-3,4,5-trisphosphate; PI(16:0/16:0); PI(16:0/16:1(9Z)); PI(16:0/16:2(9Z,12Z)); PI(16:0/18:0); PI(16:0/18:1(11Z)); PI(16:0/18:1(9Z)); PI(16:0/18:2(9Z,12Z)); PI(16:0/20:0); PI(16:0/20:2(11Z,14Z)); PI(16:0/20:3(5Z,8Z,11Z)); PI(16:0/20:3(8Z,11Z,14Z)); PI(16:0/20:4(5Z,8Z,11Z,14Z)); PI(16:0/20:4(8Z,11Z,14Z,17Z)); PI(16:0/22:2(13Z,16Z)); PI(16:0/22:3(10Z,13Z,16Z)); PI(16:0/22:4(10Z,13Z,16Z,19Z)); PI(16:0/22:4(7Z,10Z,13Z,16Z)); PI(16:0/22:5(4Z,7Z,10Z,13Z,16Z)); PI(16:0/22:5(7Z,10Z,13Z,16Z,19Z)); PI(16:1(9Z)/16:0); PI(16:1(9Z)/16:1(9Z)); PI(16:1(9Z)/18:0); PI(16:1(9Z)/18:1(11Z)); PI(16:1(9Z)/18:1(9Z)); PI(16:2(9Z,12Z)/16:0); PI(16:2(9Z,12Z)/18:0); PI(16:2(9Z,12Z)/22:3(10Z,13Z,16Z)); PI(18:0/16:0); PI(18:0/16:1(9Z)); PI(18:0/16:2(9Z,12Z)); PI(18:0/18:0); PI(18:0/18:2(9Z,12Z)); PI(18:0/18:3(6Z,9Z,12Z)); PI(18:0/18:3(9Z,12Z,15Z)); PI(18:0/20:2(11Z,14Z)); PI(18:0/20:3(5Z,8Z,11Z)); PI(18:0/20:3(8Z,11Z,14Z)); PI(18:0/20:4(5Z,8Z,11Z,14Z)); PI(18:0/20:4(8Z,11Z,14Z,17Z)); PI(18:0/22:4(10Z,13Z,16Z,19Z)); PI(18:0/22:4(7Z,10Z,13Z,16Z)); PI(18:0/22:5(4Z,7Z,10Z,13Z,16Z)); PI(18:0/22:5(7Z,10Z,13Z,16Z,19Z)); PI(18:0/22:6(4Z,7Z,10Z,13Z,16Z,19Z)); PI(18:1(11Z)/16:0); PI(18:1(11Z)/16:1(9Z)); PI(18:1(11Z)/18:1(11Z)); PI(18:1(11Z)/18:1(9Z)); PI(18:1(11Z)/18:2(9Z,12Z)); PI(18:1(11Z)/18:3(6Z,9Z,12Z)); PI(18:1(11Z)/18:3(9Z,12Z,15Z)); PI(18:1(11Z)/20:1(11Z)); PI(18:1(11Z)/20:3(5Z,8Z,11Z)); PI(18:1(11Z)/20:3(8Z,11Z,14Z)); PI(18:1(11Z)/20:4(5Z,8Z,11Z,14Z)); PI(18:1(11Z)/20:4(8Z,11Z,14Z,17Z)); PI(18:1(9Z)/16:0); PI(18:1(9Z)/16:1(9Z)); PI(18:1(9Z)/18:1(11Z)); PI(18:1(9Z)/18:1(9Z)); PI(18:1(9Z)/18:2(9Z,12Z)); PI(18:1(9Z)/18:3(6Z,9Z,12Z)); PI(18:1(9Z)/18:3(9Z,12Z,15Z)); PI(18:1(9Z)/20:1(11Z)); PI(18:1(9Z)/20:3(5Z,8Z,11Z)); PI(18:1(9Z)/20:3(8Z,11Z,14Z)); PI(18:1(9Z)/20:4(5Z,8Z,11Z,14Z)); PI(18:1(9Z)/20:4(8Z,11Z,14Z,17Z)); PI(18:2(9Z,12Z)/16:0); PI(18:2(9Z,12Z)/18:0); PI(18:2(9Z,12Z)/18:1(11Z)); PI(18:2(9Z,12Z)/18:1(9Z)); PI(18:2(9Z,12Z)/18:2(9Z,12Z)); PI(18:2(9Z,12Z)/20:0); PI(18:2(9Z,12Z)/20:1(11Z)); PI(18:2(9Z,12Z)/20:2(11Z,14Z)); PI(18:2(9Z,12Z)/20:3(5Z,8Z,11Z)); PI(18:2(9Z,12Z)/20:3(8Z,11Z,14Z)); PI(18:2(9Z,12Z)/22:2(13Z,16Z)); PI(18:2(9Z,12Z)/22:3(10Z,13Z,16Z)); PI(18:3(6Z,9Z,12Z)/18:0); PI(18:3(6Z,9Z,12Z)/18:1(11Z)); PI(18:3(6Z,9Z,12Z)/18:1(9Z)); PI(18:3(6Z,9Z,12Z)/22:3(10Z,13Z,16Z)); PI(18:3(9Z,12Z,15Z)/18:0); PI(18:3(9Z,12Z,15Z)/18:1(11Z)); PI(18:3(9Z,12Z,15Z)/18:1(9Z)); PI(18:3(9Z,12Z,15Z)/22:3(10Z,13Z,16Z)); PI(20:0/16:0); PI(20:0/18:2(9Z,12Z)); PI(20:0/20:3(8Z,11Z,14Z)); PI(20:0/20:4(5Z,8Z,11Z,14Z)); PI(20:1(11Z)/18:1(11Z)); PI(20:1(11Z)/18:1(9Z)); PI(20:1(11Z)/18:2(9Z,12Z)); PI(20:1(11Z)/20:4(5Z,8Z,11Z,14Z)); PI(20:1(11Z)/20:4(8Z,11Z,14Z,17Z)); PI(20:2(11Z,14Z)/16:0); PI(20:2(11Z,14Z)/18:0); PI(20:2(11Z,14Z)/18:2(9Z,12Z)); PI(20:2(11Z,14Z)/20:2(11Z,14Z)); PI(20:3(5Z,8Z,11Z)/16:0); PI(20:3(5Z,8Z,11Z)/18:0); PI(20:3(5Z,8Z,11Z)/18:1(11Z)); PI(20:3(5Z,8Z,11Z)/18:1(9Z)); PI(20:3(5Z,8Z,11Z)/18:2(9Z,12Z)); PI(20:3(5Z,8Z,11Z)/20:3(5Z,8Z,11Z)); PI(20:3(5Z,8Z,11Z)/20:3(8Z,11Z,14Z)); PI(20:3(8Z,11Z,14Z)/16:0); PI(20:3(8Z,11Z,14Z)/18:0); PI(20:3(8Z,11Z,14Z)/18:1(11Z)); PI(20:3(8Z,11Z,14Z)/18:1(9Z)); PI(20:3(8Z,11Z,14Z)/18:2(9Z,12Z)); PI(20:3(8Z,11Z,14Z)/20:3(5Z,8Z,11Z)); PI(20:3(8Z,11Z,14Z)/20:3(8Z,11Z,14Z)); PI(20:4(5Z,8Z,11Z,14Z)/16:0); PI(20:4(5Z,8Z,11Z,14Z)/18:0); PI(20:4(5Z,8Z,11Z,14Z)/18:1(11Z)); PI(20:4(5Z,8Z,11Z,14Z)/18:1(9Z)); PI(20:4(5Z,8Z,11Z,14Z)/20:0); PI(20:4(5Z,8Z,11Z,14Z)/20:1(11Z)); PI(20:4(8Z,11Z,14Z,17Z)/16:0); PI(20:4(8Z,11Z,14Z,17Z)/18:0); PI(20:4(8Z,11Z,14Z,17Z)/18:1(11Z)); PI(20:4(8Z,11Z,14Z,17Z)/18:1(9Z)); PI(20:4(8Z,11Z,14Z,17Z)/20:0); PI(20:4(8Z,11Z,14Z,17Z)/20:1(11Z)); PI(22:2(13Z,16Z)/16:0); PI(22:2(13Z,16Z)/18:2(9Z,12Z)); PI(22:3(10Z,13Z,16Z)/16:0); PI(22:3(10Z,13Z,16Z)/16:2(9Z,12Z)); PI(22:3(10Z,13Z,16Z)/18:2(9Z,12Z)); PI(22:3(10Z,13Z,16Z)/18:3(6Z,9Z,12Z)); PI(22:3(10Z,13Z,16Z)/18:3(9Z,12Z,15Z)); PI(22:4(10Z,13Z,16Z,19Z)/16:0); PI(22:4(10Z,13Z,16Z,19Z)/18:0); PI(22:4(7Z,10Z,13Z,16Z)/16:0); PI(22:4(7Z,10Z,13Z,16Z)/18:0); PI(22:5(4Z,7Z,10Z,13Z,16Z)/16:0); PI(22:5(4Z,7Z,10Z,13Z,16Z)/18:0); PI(22:5(7Z,10Z,13Z,16Z,19Z)/16:0); PI(22:5(7Z,10Z,13Z,16Z,19Z)/18:0); PI(22:6(4Z,7Z,10Z,13Z,16Z,19Z)/18:0); PIP(16:0/22:4(10Z,13Z,16Z,19Z)); PIP(16:0/18:0); PIP(16:0/18:1(11Z)); PIP[3'](16:0/18:1(9Z)); PIP(16:0/18:2(9Z,12Z)); PIP(16:0/20:1(11Z)); PIP(16:0/20:2(11Z,14Z)); PIP(16:0/20:3(5Z,8Z,11Z)); PIP(16:0/20:3(8Z,11Z,14Z)); PIP(16:0/20:4(5Z,8Z,11Z,14Z)); PIP(16:0/20:4(8Z,11Z,14Z,17Z)); PIP(16:0/22:2(13Z,16Z)); PIP(16:0/22:4(7Z,10Z,13Z,16Z)); PIP(16:0/22:5(4Z,7Z,10Z,13Z,16Z)); PIP(16:0/22:5(7Z,10Z,13Z,16Z,19Z)); PIP(16:1(9Z)/16:1(9Z)); PIP(16:1(9Z)/18:0); PIP(16:1(9Z)/18:1(11Z)); PIP(16:1(9Z)/18:1(9Z)); PIP(16:2(9Z,12Z)/16:0); PIP(16:2(9Z,12Z)/18:0); PIP(16:2(9Z,12Z)/22:3(10Z,13Z,16Z)); PIP(18:0/16:0); PIP(18:0/16:1(9Z)); PIP(18:0/16:2(9Z,12Z)); PIP(18:0/18:1(11Z)); PIP(18:0/18:1(9Z)); PIP(18:0/18:2(9Z,12Z)); PIP(18:0/18:3(6Z,9Z,12Z)); PIP(18:0/18:3(9Z,12Z,15Z)); PIP(18:0/20:3(5Z,8Z,11Z)); PIP(18:0/20:3(8Z,11Z,14Z)); PIP(18:0/20:4(5Z,8Z,11Z,14Z)); PIP(18:0/20:4(8Z,11Z,14Z,17Z)); PIP(18:1(11Z)/16:0); PIP(18:1(11Z)/16:1(9Z)); PIP(18:1(11Z)/18:0); PIP(18:1(11Z)/18:1(11Z)); PIP(18:1(11Z)/18:1(9Z)); PIP(18:1(11Z)/18:2(9Z,12Z)); PIP(18:1(11Z)/18:3(6Z,9Z,12Z)); PIP(18:1(11Z)/20:3(5Z,8Z,11Z)); PIP(18:1(11Z)/20:3(8Z,11Z,14Z)); PIP(18:1(11Z)/20:4(5Z,8Z,11Z,14Z)); PIP(18:1(11Z)/20:4(8Z,11Z,14Z,17Z)); PIP(18:1(15Z)/20:1(11Z)); PIP(18:1(9Z)/16:0); PIP(18:1(9Z)/16:1(9Z)); PIP(18:1(9Z)/18:0); PIP(18:1(9Z)/18:1(11Z)); PIP(18:1(9Z)/18:1(9Z)); PIP(18:1(9Z)/18:2(9Z,12Z)); PIP(18:1(9Z)/20:1(11Z)); PIP(18:1(9Z)/20:3(5Z,8Z,11Z)); PIP(18:1(9Z)/20:3(8Z,11Z,14Z)); PIP(18:1(9Z)/20:4(5Z,8Z,11Z,14Z)); PIP(18:1(9Z)/20:4(8Z,11Z,14Z,17Z)); PIP(18:1(9Z)/18:3(6Z,9Z,12Z)); PIP(18:2(9Z,12Z)/16:0); PIP(18:2(9Z,12Z)/18:0); PIP(18:2(9Z,12Z)/18:1(11Z)); PIP(18:2(9Z,12Z)/18:1(9Z)); PIP(18:2(9Z,12Z)/18:2(9Z,12Z)); PIP(18:2(9Z,12Z)/20:0); PIP(18:2(9Z,12Z)/20:1(11Z)); PIP(18:2(9Z,12Z)/20:2(11Z,14Z)); PIP(18:2(9Z,12Z)/20:3(5Z,8Z,11Z)); PIP(18:2(9Z,12Z)/20:3(8Z,11Z,14Z)); PIP(18:3(6Z,9Z,12Z)/18:0); PIP(18:3(6Z,9Z,12Z)/18:1(11Z)); PIP(18:3(6Z,9Z,12Z)/18:1(9Z)); PIP(18:3(9Z,12Z,15Z)/18:0); PIP(20:0/18:2(9Z,12Z)); PIP(20:1(11Z)/16:0); PIP(20:1(11Z)/18:1(11Z)); PIP(20:1(11Z)/18:1(9Z)); PIP(20:1(11Z)/18:2(9Z,12Z)); PIP(20:2(11Z,14Z)/18:0); PIP(20:2(11Z,14Z)/16:0); PIP(20:2(11Z,14Z)/18:2(9Z,12Z)); PIP(20:3(5Z,8Z,11Z)/16:0); PIP(20:3(5Z,8Z,11Z)/18:0); PIP(20:3(5Z,8Z,11Z)/18:1(11Z)); PIP(20:3(5Z,8Z,11Z)/18:1(9Z)); PIP(20:3(5Z,8Z,11Z)/18:2(9Z,12Z)); PIP(20:3(8Z,11Z,14Z)/16:0); PIP(20:3(8Z,11Z,14Z)/18:0); PIP(20:3(8Z,11Z,14Z)/18:1(11Z)); PIP(20:3(8Z,11Z,14Z)/18:1(9Z)); PIP(20:3(8Z,11Z,14Z)/18:2(9Z,12Z)); PIP(20:4(5Z,8Z,11Z,14Z)/16:0); PIP(20:4(5Z,8Z,11Z,14Z)/18:0); PIP(20:4(5Z,8Z,11Z,14Z)/18:1(11Z)); PIP(20:4(5Z,8Z,11Z,14Z)/18:1(9Z)); PIP(20:4(8Z,11Z,14Z,17Z)/16:0); PIP(20:4(8Z,11Z,14Z,17Z)/18:0); PIP(20:4(8Z,11Z,14Z,17Z)/18:1(11Z)); PIP(20:4(8Z,11Z,14Z,17Z)/18:1(9Z)); PIP(22:2(13Z,16Z)/16:0); PIP(22:3(10Z,13Z,16Z)/16:2(9Z,12Z)); PIP(22:4(10Z,13Z,16Z,19Z)/16:0); PIP(22:4(7Z,10Z,13Z,16Z)/16:0); PIP(22:5(4Z,7Z,10Z,13Z,16Z)/16:0); PIP(22:5(7Z,10Z,13Z,16Z,19Z)/16:0); PIP2(16:0/16:0); PIP2(16:0/16:1(9Z)); PIP2(16:0/16:2(9Z,12Z)); PIP2(16:0/18:0); PIP2(16:0/18:1(11Z)); PIP2(16:0/18:1(9Z)); PIP2(16:0/18:2(9Z,12Z)); PIP2(16:0/20:1(11Z)); PIP2(16:0/20:2(11Z,14Z)); PIP2(16:0/20:3(5Z,8Z,11Z)); PIP2(16:0/20:3(8Z,11Z,14Z)); PIP2(16:0/20:4(5Z,8Z,11Z,14Z)); PIP2(16:0/20:4(8Z,11Z,14Z,17Z)); PIP2(16:0/22:2(13Z,16Z)); PIP2(16:0/22:3(10Z,13Z,16Z)); PIP2(16:0/22:4(10Z,13Z,16Z,19Z)); PIP2(16:0/22:4(7Z,10Z,13Z,16Z)); PIP2(16:0/22:5(4Z,7Z,10Z,13Z,16Z)); PIP2(16:0/22:5(7Z,10Z,13Z,16Z,19Z)); PIP2(16:1(9Z)/16:0); PIP2(16:1(9Z)/16:1(9Z)); PIP2(16:1(9Z)/18:0); PIP2(16:1(9Z)/18:1(11Z)); PIP2(16:1(9Z)/18:1(9Z)); PIP2(16:2(9Z,12Z)/16:0); PIP2(16:2(9Z,12Z)/18:0); PIP2(16:2(9Z,12Z)/22:3(10Z,13Z,16Z)); PIP2(18:0/16:0); PIP2(18:0/16:1(9Z)); PIP2(18:0/16:2(9Z,12Z)); PIP2(18:0/18:1(11Z)); PIP2(18:0/18:1(9Z)); PIP2(18:0/18:2(9Z,12Z)); PIP2(18:0/18:3(6Z,9Z,12Z)); PIP2(18:0/18:3(9Z,12Z,15Z)); PIP2(18:0/20:2(11Z,14Z)); PIP2(18:0/20:3(5Z,8Z,11Z)); PIP2(18:0/20:3(8Z,11Z,14Z)); PIP2(18:0/20:4(5Z,8Z,11Z,14Z)); PIP2(18:0/20:4(8Z,11Z,14Z,17Z)); PIP2(18:1(11Z)/16:0); PIP2(18:1(11Z)/16:1(9Z)); PIP2(18:1(11Z)/18:0); PIP2(18:1(11Z)/18:1(11Z)); PIP2(18:1(11Z)/18:1(9Z)); PIP2(18:1(11Z)/18:2(9Z,12Z)); PIP2(18:1(11Z)/18:3(6Z,9Z,12Z)); PIP2(18:1(11Z)/18:3(9Z,12Z,15Z)); PIP2(18:1(11Z)/20:1(11Z)); PIP2(18:1(11Z)/20:3(5Z,8Z,11Z)); PIP2(18:1(11Z)/20:3(8Z,11Z,14Z)); PIP2(18:1(11Z)/20:4(5Z,8Z,11Z,14Z)); PIP2(18:1(11Z)/20:4(8Z,11Z,14Z,17Z)); PIP2(18:1(9Z)/16:0); PIP2(18:1(9Z)/16:1(9Z)); PIP2(18:1(9Z)/18:0); PIP2(18:1(9Z)/18:1(11Z)); PIP2(18:1(9Z)/18:1(9Z)); PIP2(18:1(9Z)/18:2(9Z,12Z)); PIP2(18:1(9Z)/18:3(6Z,9Z,12Z)); PIP2(18:1(9Z)/18:3(9Z,12Z,15Z)); PIP2(18:1(9Z)/20:1(11Z)); PIP2(18:1(9Z)/20:3(5Z,8Z,11Z)); PIP2(18:1(9Z)/20:3(8Z,11Z,14Z)); PIP2(18:1(9Z)/20:4(5Z,8Z,11Z,14Z)); PIP2(18:1(9Z)/20:4(8Z,11Z,14Z,17Z)); PIP2(18:2(9Z,12Z)/16:0); PIP2(18:2(9Z,12Z)/18:0); PIP2(18:2(9Z,12Z)/18:1(11Z)); PIP2(18:2(9Z,12Z)/18:1(9Z)); PIP2(18:2(9Z,12Z)/18:2(9Z,12Z)); PIP2(18:2(9Z,12Z)/20:0); PIP2(18:2(9Z,12Z)/20:1(11Z)); PIP2(18:2(9Z,12Z)/20:2(11Z,14Z)); PIP2(18:2(9Z,12Z)/20:3(5Z,8Z,11Z)); PIP2(18:2(9Z,12Z)/20:3(8Z,11Z,14Z)); PIP2(18:3(6Z,9Z,12Z)/18:0); PIP2(18:3(6Z,9Z,12Z)/18:1(11Z)); PIP2(18:3(6Z,9Z,12Z)/18:1(9Z)); PIP2(18:3(9Z,12Z,15Z)/18:0); PIP2(18:3(9Z,12Z,15Z)/18:1(11Z)); PIP2(18:3(9Z,12Z,15Z)/18:1(9Z)); PIP2(20:0/18:2(9Z,12Z)); PIP2(20:1(11Z)/16:0); PIP2(20:1(11Z)/18:1(11Z)); PIP2(20:1(11Z)/18:1(9Z)); PIP2(20:1(11Z)/18:2(9Z,12Z)); PIP2(20:2(11Z,14Z)/16:0); PIP2(20:2(11Z,14Z)/18:0); PIP2(20:2(11Z,14Z)/18:2(9Z,12Z)); PIP2(20:3(5Z,8Z,11Z)/16:0); PIP2(20:3(5Z,8Z,11Z)/18:0); PIP2(20:3(5Z,8Z,11Z)/18:1(11Z)); PIP2(20:3(5Z,8Z,11Z)/18:1(9Z)); PIP2(20:3(5Z,8Z,11Z)/18:2(9Z,12Z)); PIP2(20:3(8Z,11Z,14Z)/16:0); PIP2(20:3(8Z,11Z,14Z)/18:0); PIP2(20:3(8Z,11Z,14Z)/18:1(11Z)); PIP2(20:3(8Z,11Z,14Z)/18:1(9Z)); PIP2(20:3(8Z,11Z,14Z)/18:2(9Z,12Z)); PIP2(20:4(5Z,8Z,11Z,14Z)/16:0); PIP2(20:4(5Z,8Z,11Z,14Z)/18:0); PIP2(20:4(5Z,8Z,11Z,14Z)/18:1(11Z)); PIP2(20:4(5Z,8Z,11Z,14Z)/18:1(9Z)); PIP2(20:4(8Z,11Z,14Z,17Z)/16:0); PIP2(20:4(8Z,11Z,14Z,17Z)/18:0); PIP2(20:4(8Z,11Z,14Z,17Z)/18:1(11Z)); PIP2(20:4(8Z,11Z,14Z,17Z)/18:1(9Z)); PIP2(22:2(13Z,16Z)/16:0); PIP2(22:3(10Z,13Z,16Z)/16:0); PIP2(22:3(10Z,13Z,16Z)/16:2(9Z,12Z)); PIP2(22:4(10Z,13Z,16Z,19Z)/16:0); PIP2(22:4(7Z,10Z,13Z,16Z)/16:0); PIP2(22:5(4Z,7Z,10Z,13Z,16Z)/16:0); PIP2(22:5(7Z,10Z,13Z,16Z,19Z)/16:0); PIP3(16:0/16:0); PIP3(16:0/16:1(9Z)); PIP3(16:0/18:1(11Z)); PIP3(16:0/18:1(9Z)); PIP3(18:0/16:1(9Z)); PIP3(18:0/18:1(11Z)); PIP3(18:0/18:1(9Z)); PIP3(18:1(11Z)/18:1(11Z)); PIP3(18:1(11Z)/18:1(9Z)); PIP3(18:1(11Z)/20:3(5Z,8Z,11Z)); PIP3(18:1(11Z)/20:3(8Z,11Z,14Z)); PIP3(18:1(9Z)/18:1(11Z)); PIP3(18:1(9Z)/18:1(9Z)); PIP3(18:1(9Z)/20:3(5Z,8Z,11Z)); PIP3(18:1(9Z)/20:3(8Z,11Z,14Z)); PIP3(18:2(9Z,12Z)/20:1(11Z)); PS(18:0/18:1(9Z)); PS(18:0/20:0); PS(18:0/20:4(8Z,11Z,14Z,17Z)); PS(18:0/22:5(7Z,10Z,13Z,16Z,19Z)); PS(18:0/22:6(4Z,7Z,10Z,13Z,16Z,19Z)); Calcium; PS(16:0/16:0) (PMID 12486725); PS(14:0/14:0); PS(14:0/14:1(9Z)); PS(14:0/16:0); PS(14:0/16:1(9Z)); PS(14:0/18:0); PS(14:0/18:1(9Z)); PS(14:0/18:2(9Z,12Z)); PS(14:0/18:3(9Z,12Z,15Z)); PS(14:0/20:3(8Z,11Z,14Z)); PS(14:0/20:4(5Z,8Z,11Z,14Z)); PS(14:0/22:6(4Z,7Z,10Z,13Z,16Z,19Z)); PS(14:1(9Z)/14:0); PS(14:1(9Z)/14:1(9Z)); PS(14:1(9Z)/16:0); PS(14:1(9Z)/16:1(9Z)); PS(14:1(9Z)/18:0); PS(14:1(9Z)/18:1(9Z)); PS(14:1(9Z)/18:2(9Z,12Z)); PS(14:1(9Z)/18:3(9Z,12Z,15Z)); PS(14:1(9Z)/20:3(8Z,11Z,14Z)); PS(14:1(9Z)/20:4(5Z,8Z,11Z,14Z)); PS(14:1(9Z)/22:6(4Z,7Z,10Z,13Z,16Z,19Z)); PS(16:0/14:0); PS(16:0/14:1(9Z)); PS(16:0/16:1(9Z)); PS(16:0/18:0); PS(16:0/18:1(9Z)); PS(16:0/18:2(9Z,12Z)); PS(16:0/18:3(9Z,12Z,15Z)); PS(16:0/20:3(8Z,11Z,14Z)); PS(16:0/20:4(5Z,8Z,11Z,14Z)); PS(16:0/22:6(4Z,7Z,10Z,13Z,16Z,19Z)); PS(16:1(9Z)/14:0); PS(16:1(9Z)/14:1(9Z)); PS(16:1(9Z)/16:0); PS(16:1(9Z)/16:1(9Z)); PS(16:1(9Z)/18:0); PS(16:1(9Z)/18:1(9Z)); PS(16:1(9Z)/18:2(9Z,12Z)); PS(16:1(9Z)/18:3(9Z,12Z,15Z)); PS(16:1(9Z)/20:3(8Z,11Z,14Z)); PS(16:1(9Z)/20:4(5Z,8Z,11Z,14Z)); PS(16:1(9Z)/22:6(4Z,7Z,10Z,13Z,16Z,19Z)); PS(18:0/14:0); PS(18:0/14:1(9Z)); PS(18:0/16:0); PS(18:0/16:1(9Z)); PS(18:0/18:0); PS(18:0/18:2(9Z,12Z)); PS(18:0/18:3(9Z,12Z,15Z)); PS(18:0/20:3(8Z,11Z,14Z)); PS(18:0/20:4(5Z,8Z,11Z,14Z)); PS(18:1(9Z)/14:0); PS(18:1(9Z)/14:1(9Z)); PS(18:1(9Z)/16:0); PS(18:1(9Z)/16:1(9Z)); PS(18:1(9Z)/18:0); PS(18:1(9Z)/18:1(9Z)); PS(18:1(9Z)/18:2(9Z,12Z)); PS(18:1(9Z)/18:3(9Z,12Z,15Z)); PS(18:1(9Z)/20:3(8Z,11Z,14Z)); PS(18:1(9Z)/20:4(5Z,8Z,11Z,14Z)); PS(18:1(9Z)/22:6(4Z,7Z,10Z,13Z,16Z,19Z)); PS(18:2(9Z,12Z)/14:0); PS(18:2(9Z,12Z)/14:1(9Z)); PS(18:2(9Z,12Z)/16:0); PS(18:2(9Z,12Z)/16:1(9Z)); PS(18:2(9Z,12Z)/18:0); PS(18:2(9Z,12Z)/18:1(9Z)); PS(18:2(9Z,12Z)/18:2(9Z,12Z)); PS(18:2(9Z,12Z)/18:3(9Z,12Z,15Z)); PS(18:2(9Z,12Z)/20:3(8Z,11Z,14Z)); PS(18:2(9Z,12Z)/20:4(5Z,8Z,11Z,14Z)); PS(18:2(9Z,12Z)/22:6(4Z,7Z,10Z,13Z,16Z,19Z)); PS(18:3(9Z,12Z,15Z)/14:0); PS(18:3(9Z,12Z,15Z)/14:1(9Z)); PS(18:3(9Z,12Z,15Z)/16:0); PS(18:3(9Z,12Z,15Z)/16:1(9Z)); PS(18:3(9Z,12Z,15Z)/18:0); PS(18:3(9Z,12Z,15Z)/18:1(9Z)); PS(18:3(9Z,12Z,15Z)/18:2(9Z,12Z)); PS(18:3(9Z,12Z,15Z)/18:3(9Z,12Z,15Z)); PS(18:3(9Z,12Z,15Z)/20:3(8Z,11Z,14Z)); PS(18:3(9Z,12Z,15Z)/20:4(5Z,8Z,11Z,14Z)); PS(18:3(9Z,12Z,15Z)/22:6(4Z,7Z,10Z,13Z,16Z,19Z)); PS(20:3(8Z,11Z,14Z)/14:0); PS(20:3(8Z,11Z,14Z)/14:1(9Z)); PS(20:3(8Z,11Z,14Z)/16:0); PS(20:3(8Z,11Z,14Z)/16:1(9Z)); PS(20:3(8Z,11Z,14Z)/18:0); PS(20:3(8Z,11Z,14Z)/18:1(9Z)); PS(20:3(8Z,11Z,14Z)/18:2(9Z,12Z)); PS(20:3(8Z,11Z,14Z)/18:3(9Z,12Z,15Z)); PS(20:3(8Z,11Z,14Z)/20:3(8Z,11Z,14Z)); PS(20:3(8Z,11Z,14Z)/20:4(5Z,8Z,11Z,14Z)); PS(20:3(8Z,11Z,14Z)/22:6(4Z,7Z,10Z,13Z,16Z,19Z)); PS(20:4(5Z,8Z,11Z,14Z)/14:0); PS(20:4(5Z,8Z,11Z,14Z)/14:1(9Z)); PS(20:4(5Z,8Z,11Z,14Z)/16:0); PS(20:4(5Z,8Z,11Z,14Z)/16:1(9Z)); PS(20:4(5Z,8Z,11Z,14Z)/18:0); PS(20:4(5Z,8Z,11Z,14Z)/18:1(9Z)); PS(20:4(5Z,8Z,11Z,14Z)/18:2(9Z,12Z)); PS(20:4(5Z,8Z,11Z,14Z)/18:3(9Z,12Z,15Z)); PS(20:4(5Z,8Z,11Z,14Z)/20:3(8Z,11Z,14Z)); PS(20:4(5Z,8Z,11Z,14Z)/20:4(5Z,8Z,11Z,14Z)); PS(20:4(5Z,8Z,11Z,14Z)/22:6(4Z,7Z,10Z,13Z,16Z,19Z)); PS(22:6(4Z,7Z,10Z,13Z,16Z,19Z)/14:0); PS(22:6(4Z,7Z,10Z,13Z,16Z,19Z)/14:1(9Z)); PS(22:6(4Z,7Z,10Z,13Z,16Z,19Z)/16:0); PS(22:6(4Z,7Z,10Z,13Z,16Z,19Z)/16:1(9Z)); PS(22:6(4Z,7Z,10Z,13Z,16Z,19Z)/18:0); PS(22:6(4Z,7Z,10Z,13Z,16Z,19Z)/18:1(9Z)); PS(22:6(4Z,7Z,10Z,13Z,16Z,19Z)/18:2(9Z,12Z)); PS(22:6(4Z,7Z,10Z,13Z,16Z,19Z)/18:3(9Z,12Z,15Z)); PS(22:6(4Z,7Z,10Z,13Z,16Z,19Z)/20:3(8Z,11Z,14Z)); PS(22:6(4Z,7Z,10Z,13Z,16Z,19Z)/20:4(5Z,8Z,11Z,14Z)); PS(22:6(4Z,7Z,10Z,13Z,16Z,19Z)/22:6(4Z,7Z,10Z,13Z,16Z,19Z))

References
PMID 15815621, PMID 15489334, PMID 18669648, PMID 19534553, PMID 17389395, PMID 19367720, PMID 10191091, PMID 2390065, PMID 18332105